Data on one enzyme class from the literature (BRENDA)
Substrates and products in Myxococcus xanthus: ATP + L-tyrosine in poly(Glu,Tyr) -> ADP + H+ + O-phospho-L-tyrosyl-poly(Glu,Tyr) (poly(Glu, Tyr; 4:1), used as universal substrate for protein tyrosine kinases) [Kato 2015]; ATP + L-tyrosyl-[BtkB] -> ADP + H+ + O-phospho-L-tyrosyl-[BtkB] [Kato 2015]
Inhibitors (-) in Myxococcus xanthus: 4-amino-5-(4-chlorophenyl)-7-(t-butyl)pyrazolo[3,4-d]pyrimidine (0.2 mM, 64% inhibition) [Kato 2015]; genistein (0.2 mM, 20% inhibition) [Kato 2015]
KM in Myxococcus xanthus: for L-tyrosine in poly(Glu,Tyr) (Km value 0.3 mg/ml, cytoplasmic fragment of BtkB (Ser444-Ser710), pH 7, 37°C) [Kato 2015]; for L-tyrosine in poly(Glu,Tyr) (Km value 0.375 mg/ml, mutant Y686F/Y690F/Y693F/Y696F/Y699F, pH 7, 37°C) [Kato 2015]; for L-tyrosine in poly(Glu,Tyr) (Km value 1.35 mg/ml, mutant R550Y, pH 7, 37°C) [Kato 2015]
kcat in Myxococcus xanthus: 0.00002 s-1 for L-tyrosine in poly(Glu,Tyr) (mutant R550Y, pH 7, 37°C) [Kato 2015]; 0.0002 s-1 for L-tyrosine in poly(Glu,Tyr) (mutant Y686F/Y690F/Y693F/Y696F/Y699F, pH 7, 37°C) [Kato 2015]; 0.0003 s-1 for L-tyrosine in poly(Glu,Tyr) (cytoplasmic fragment of BtkB (Ser444-Ser710), pH 7, 37°C) [Kato 2015]
Variants in Myxococcus xanthus: a deletion mutant lacking the predicted activator domain (amino acids 444-464) loses autophosphorylation and poly(Glu, Tyr) kinase activities. A cytoplasmic fragment of BtkB (Ser444-Ser710) carrying replacments of all C-terminal tyrosine residues with phenylalanines, does not undergo autophosphorylation. This mutation does not significantly affect poly(Glu, Tyr) kinase activity. A cytoplasmic fragment of BtkB carrying mutations of the conserved motif ExxRxxR of BY kinases which is involved in the self-association of catalytic domains, leads to loss of autophosphorylation and poly(Glu, Tyr) kinase activities [Kato 2015]; R550Y (mutation reduces autophosphorylation activity by about 95% and the poly(Glu, Tyr) activity by about 91%) [Kato 2015]; Y686F/Y690F/Y693F/Y696F/Y699F (complete loss of autophosphorylation with only slightly reduced poly(Glu, Tyr) kinase activities) [Kato 2015]
Substrates and products in Myxococcus xanthus DK1622: ATP + L-tyrosine in poly(Glu,Tyr) -> ADP + H+ + O-phospho-L-tyrosyl-poly(Glu,Tyr) (poly(Glu, Tyr; 4:1), used as universal substrate for protein tyrosine kinases) [Kato 2015]; ATP + L-tyrosyl-[BtkB] -> ADP + H+ + O-phospho-L-tyrosyl-[BtkB] [Kato 2015]

Enzyme: EC 2.7.10.3: bacterial tyrosine kinase.
Protein in Myxococcus xanthus: MXAN_1025 (Q1DDI7) (isoform BtkB) [Kato 2015]
Protein in Myxococcus xanthus DK1622: MXAN_1025 (Q1DDI7) (isoform BtkB) [Kato 2015]

References:
[Kato 2015] Kato, T.; Shirakawa, Y.; Takegawa, K.; Kimura, Y. Functional analysis of conserved motifs in a bacterial tyrosine kinase, BtkB, from Myxococcus xanthus (2015), J. Biochem., 158, 385-392 .